# Igfn1-Ky-Flnc complex

Organism: Mus musculus
Source: CORUM
Cell line: C2C12 myotubes
Purification: coimmunoprecipitation
Reference: PMID 20206623

Yeast two-hybrid, biochemical and immunofluorescence data support the notion that KY, IGFN1 and FLNC are part of a Z-band associated protein complex likely to provide structural support to the skeletal muscle sarcomere.

Subunits (3):
- Flnc (filamin C, gamma): Filamin-C
- Igfn1 (immunoglobulin-like and fibronectin type III domain containing 1): Immunoglobulin-like and fibronectin type III domain-containing protein 1
- Ky (kyphoscoliosis peptidase): Kyphoscoliosis peptidase

Functions: Z disc; sarcomere organization
